KMT5B (Homo sapiens): relations recorded in Comparative Toxicogenomics Database
This database curates links between chemicals and genes. Its gene-to-gene pairs are inferred by rule, often only because both genes are linked to the same chemical, so the cited papers may not show a direct effect.

KMT5B has its expression controlled by EGF [PMID 24758408]; NOG [PMID 27188386].
KMT5B has its state changed by ABCB1 [PMID 25728017, 28903495]; ALAD [PMID 16341691, 19515364, 20510440, 28903495, 30025905, 30081045]; ALDH2 [PMID 28212632, 28903495]; BACH1 [PMID 28903495, 36096218]; GCLM [PMID 25728017, 28903495]; GSTT1 [PMID 25728017, 28903495]; HECTD4 [PMID 28212632, 28903495]; MT2A [PMID 22005883, 28903495]; MYL2 [PMID 28212632, 28903495]; SLC11A2 [PMID 25483413, 28903495]; SLC4A7 [PMID 17687451, 28903495]; STIM1 [PMID 24953315, 28903495]; TRPC1 [PMID 24953315, 28903495]; VDR [PMID 19515364, 20692022, 23433214, 28903495].
KMT5B is affected by 17beta-estradiol [PMID 24758408, 32030086]; 2-methylcholine [PMID 21179406]; 4,4'-sulfonyldiphenol [PMID 31601247]; 4-phenylbutyric acid [PMID 14583596]; Copper [PMID 20971185]; FR900359 [PMID 37730182]; Resveratrol [PMID 23557933]; Vincristine [PMID 23649840]; acrolein [PMID 32699268]; alpha-pinene [PMID 32699268]; aristolochic acid A [PMID 33212167]; benzo[a]pyrene [PMID 27901495]; benzo[a]pyrene diol epoxide I [PMID 20018196]; bisphenol A [PMID 31601247, 32030086, 38074096]; butanal [PMID 26079696]; copper(II) sulfate [PMID 19549813]; coumestrol [PMID 19167446]; dicrotophos [PMID 28302478]; dorsomorphin [PMID 27188386]; doxorubicin [PMID 29803840]; entinostat [PMID 27188386]; ethanol [PMID 35149083]; ethyl methanesulfonate [PMID 23649840]; folic acid [PMID 21867686]; formaldehyde [PMID 20655997, 23649840].
KMT5B is affected by lead(0) [PMID 28903495]; methyl methanesulfonate [PMID 23649840]; methylmercury chloride [PMID 23179753, 28001369]; ozone [PMID 32699268]; paracetamol [PMID 21420995]; pentanal [PMID 26079696]; phenylmercury acetate [PMID 26272509, 27188386]; sodium arsenite [PMID 28595984, 32844245, 34032870]; tert-butyl hydroperoxide [PMID 15336504]; trichostatin A [PMID 15901671, 24935251, 28542535]; urethane [PMID 28818685]; valproic acid [PMID 15901671, 17963808, 23179753, 24383497, 24935251, 25192806 and 4 more]; volatile organic compound [PMID 32699268]; vorinostat [PMID 27188386].